Ox-FAD-Flavoproteins (cpd27730) in ModelSEED biochemistry

formula R, charge 0

Synonyms: an oxidized flavoprotein (FAD)

MetaCyc Ox-FAD-Flavoproteins

Formed in:
- FeS-Proteins + Red-FADH2-Flavoproteins <=> 2 H+ + FeS-Proteins-Reduced + Ox-FAD-Flavoproteins (rxn19687)
- Red-FADH2-Flavoproteins + FeS-Proteins-Oxidized <=> 2 H+ + FeS-Proteins-Reduced + Ox-FAD-Flavoproteins (rxn45730)
Consumed in:
- NADH-P-OR-NOP + Ox-FAD-Flavoproteins <=> H+ + NAD-P-OR-NOP + Red-FADH2-Flavoproteins (rxn19688)